Reaction: 2,4,6-triaminotoluene (MNXM4267) = 2,6-diamino-4-nitrotoluene (MNXM6684)
Not balanced or not checked.

The same reaction in each source database:
- KEGG: 2,6-Diamino-4-nitrotoluene <=> 2,4,6-Triaminotoluene
- ModelSEED: 2,6-Diamino-4-nitrotoluene = 2,4,6-Triaminotoluene

Names: R08030

Source identifiers: KEGG R08030, ModelSEED rxn07820
MetaNetX MNXR111612
